Organism: Homo sapiens
Source: PhosphoSitePlus regulatory sites

Modified sites with a known effect (2):
- S161 phosphorylation: SFRRRHNsWSSSSRH | domain Edc3_linker | function: molecular association, regulation | protein binding: 14-3-3 beta (induced) | PMID 20051463
- Y475 phosphorylation: GEHAGRIyLCDIGIP | function: molecular association, regulation; phosphorylation | protein binding: DCP1A (disrupted); DCP1B (disrupted); DDX6 (disrupted) | note: primes phosphorylation at S131 and S161 | PMID 36476517

Protein: EDC3 (enhancer of mRNA decapping 3)
Protein type: RNA processing
UniProt: Q96F86
